Causal activity model. Organism: Mus musculus.

1. DNA-binding transcription factor activity, enabled by Myod1 [direct assay, mutant phenotype: PMID 26658965]
   occurs in: nucleus [PMID 26658965]
   part of: skeletal muscle cell differentiation (part of skeletal muscle tissue regeneration) [PMID 26658965]; positive regulation of transcription by RNA polymerase II [PMID 26658965]

2. protein binding, enabled by Gm34220 [physical interaction: PMID 26658965]
   input: Yy1 [PMID 26658965]
   is causally upstream of or within, positive effect (+) gene expression

3. negative regulation of transcription by RNA polymerase II
   is causally upstream of, negative effect (-) step 6 (Mir29a activity) [direct assay: PMID 26658965]; step 5 (Mir29b-1 activity) [direct assay: PMID 26658965]; step 4 (Tnni2 activity) [direct assay: PMID 26658965]

4. activity of Tnni2 [direct assay: PMID 26658965]

5. activity of Mir29b-1 [direct assay: PMID 26658965]

6. activity of Mir29a [direct assay: PMID 26658965]

7. positive regulation of transcription by RNA polymerase II
   is causally upstream of, positive effect (+) step 8 (Gm34220 protein-containing complex binding) [direct assay, mutant phenotype: PMID 26658965]

8. protein-containing complex binding, enabled by Gm34220 [direct assay, mutant phenotype: PMID 26658965]
   input: Yy1 [PMID 26658965]
   part of: skeletal muscle cell differentiation (part of skeletal muscle tissue regeneration) [PMID 26658965]
   directly negatively regulates (-) step 9 (chromatin silencing complex promoter-specific chromatin binding) [mutant phenotype: PMID 26658965]

9. promoter-specific chromatin binding, enabled by chromatin silencing complex (made of Eed, Ezh2, Suz12, Yy1) [direct assay: PMID 26658965]
   part of: negative regulation of transcription by RNA polymerase II [PMID 26658965]

Gene products: Eed, Ezh2, Gm34220, Mir29a, Mir29b-1, Myod1, Suz12, Tnni2, Yy1

Model: Gm34220 PMID:26658965